# RbsR regulon

Organism: Haemophilus influenzae Rd KW20
Source: RegPrecise 3
Regulator type: Transcription factor
Regulation mode: repressor
Size: 6 genes in 1 operons
Method: comparative genomics reconstruction; positions are relative to the first gene's start codon

Regulated operons:
Operon rbsD-rbsA-rbsC-rbsB-rbsK-rbsR
  Site: TTATCGAAACGTTTCGATAA at -37 (score 6)
  rbsD (HI0501): D-ribose pyranase (D-ribose mutarotase) (EC 5.5.1.n1)
  rbsA (HI0502): Ribose ABC transport system, ATP-binding protein RbsA (TC 3.A.1.2.1)
  rbsC (HI0503): Ribose ABC transport system, permease protein RbsC (TC 3.A.1.2.1)
  rbsB (HI0504): Ribose ABC transport system, periplasmic ribose-binding protein RbsB (TC 3.A.1.2.1)
  rbsK (HI0505): Ribokinase (EC 2.7.1.15)
  rbsR (HI0506): Transcriptional repressor of ribose utilization, LacI family

Biological process: Ribose utilization
Effector: Ribose
Regulator family: LacI
Regulator locus tag: HI0506
Regulog: RbsR - Pasteurellales
